double stranded rna induced gene expression
Signed pathway graph from BioCarta. Organism: Homo sapiens.
Genes (7): DNAJC3, EIF2AK2, IFNA1, IFNB1, MAP4K4, RELA, TP53

RELA/p50 activates or gives rise to (+) RELA/p50
RELA/p50 activates transcription of (+) IFNB1; IFNA1
RELA/p50 promotes (+) apoptosis (process); immune response (process); degradation (process); cell proliferation (process); inflammatory response (process)
I-kappa-B-alpha/RELA/p50/ubiquitin promotes (+) protein ubiquitination (process); degradation (process)
DNAJC3 inhibits (-) EIF2AK2
EIF-2-beta/EIF-2-gamma/EIF-2-alpha activates or gives rise to (+) EIF-2-beta/EIF-2-gamma/EIF-2-alpha (+1)
dsRNA activates or gives rise to (+) EIF2AK2
EIF2AK2 activates or gives rise to (+) EIF-2-beta/EIF-2-gamma/EIF-2-alpha (+1); MAP4K4; TP53
MAP4K4 activates or gives rise to (+) IKKs
IKKs promotes (+) protein ubiquitination (process)
EIF-2-beta/EIF-2-gamma/EIF-2-alpha (+1) suppresses (-) translational initiation (process)
p50/RELA/I-kappa-B-alpha promotes (+) protein ubiquitination (process)